Organism: Rhodospirillum rubrum (strain ATCC 11170 / ATH 1.1.1 / DSM 467 / LMG 4362 / NCIMB 8255 / S1)

Sub-pathway: sn-glycerol 3-phosphate from glycerol
Step 1 of 1: Glycerol kinase, gene glpK (Rru_A2009), UniProt Q2RST6, EC 2.7.1.30
  glycerol + ATP = sn-glycerol 3-phosphate + ADP + H(+) [RHEA:21644]
  Regulation: Inhibited by fructose 1,6-bisphosphate (FBP).
  Function: Key enzyme in the regulation of glycerol uptake and metabolism. Catalyzes the phosphorylation of glycerol to yield sn-glycerol 3-phosphate.
  Evidence for the pathway: by sequence model

Pathway: glycerol degradation via glycerol kinase pathway (polyol metabolism) in Rhodospirillum rubrum (strain ATCC 11170 / ATH 1.1.1 / DSM 467 / LMG 4362 / NCIMB 8255 / S1).
